Dibenzo-p-dioxin degradation pathway (EAWAG Biocatalysis/Biodegradation Database)

Dibenzo-p-dioxin and its chlorinated relatives are chemically stable and accumulate in milk and throughout the food chain, creating significant health concern. A chlorinated relative of Dibenzo-p-dioxin, 2,3,7,8-tetrachloro-dibenzo-p-dioxin, was involved in a 1976 explosion in Seveso, Italy, creating widespread major health problems. Dibenzo-p-dioxins are generated as by-products in the manufacturing of herbicides, insecticides, fungicides, paper pulp bleaching, and in incineration.
Sphingomonas sp. RW1 degrades dibenzo-p-dioxin through cleavage of the product of angular dioxygenation to catechol and 2-hydroxymuconate (Wittich et al., 1992). A similar pathway is known for diphenyl ether.
Organisms known to start this pathway: Sphingomonas sp. RW1.

Reactions in order from the starting compound:
1. dibenzofuran 4,4a-dioxygenase (EC 1.14.12.-): Dibenzo-p-dioxin (O1c2ccccc2Oc2ccccc12) + O2 + NADH + H+ => 2,2',3-Trihydroxydiphenylether (Oc1cccc(Oc2ccccc2O)c1O) + NAD+; via [4,4a-dihydroxy-dihydro-dibenzo-p-dioxin]; rule bt0374: polynuclear Aromatic system to 1,2-dioxygenation and cleavage at connecting atom; reference: Wittich RM, Wilkes H, Sinnwell V, Francke W, Fortnagel P. Appl Environ Microbiol (1992) 58(3): 1005-10.
2. 2,2',3-trihydroxybiphenyl dioxygenase (EC 1.13.11.-): 2,2',3-Trihydroxydiphenylether (Oc1cccc(Oc2ccccc2O)c1O) + O2 => 2-Hydroxy-6-oxo-6-(2-hydroxyphenoxy)hexa-2,4-dienoate (O\C(=C\C=C/C(=O)Oc1ccccc1O)C([O-])=O) + H+; rule bt0008: vic-Dihydroxybenzenoid to extradiol ring cleavage; reference: Wittich RM, Wilkes H, Sinnwell V, Francke W, Fortnagel P. Appl Environ Microbiol (1992) 58(3): 1005-10.
3. 2-Hydroxy-6-oxo-6-(2-hydroxyphenoxy)hexa-2,4-dienoate esterase (EC 3.1.1.-): 2-Hydroxy-6-oxo-6-(2-hydroxyphenoxy)hexa-2,4-dienoate (O\C(=C\C=C/C(=O)Oc1ccccc1O)C([O-])=O) + H2O => Catechol (Oc1ccccc1O) + 2-Hydroxymuconate (O\C(=C\C=C/C([O-])=O)C([O-])=O) + H+; rule bt0024: Ester to Alcohol + Carboxylate; reference: Wittich RM, Wilkes H, Sinnwell V, Francke W, Fortnagel P. Appl Environ Microbiol (1992) 58(3): 1005-10.

Text map:
              Dibenzo-p-dioxin
            Sphingomonas sp. RW1
                      |
                      |
                      |
                      | dioxin dioxygenase
                      |
                      |
                      v
       2,2',3-Trihydroxydiphenyl-ether
              (2,2',3-THD-ether)
                      |
                      |
                      | 2,2',3-trihydroxy-
                      | biphenyl dioxygenase
                      |
                      |
                      v
   2-Hydroxy-6-oxo-6-(2-hydroxyphenoxy)-
              hexa-2,4-dienoate
                      |
                      |
                      | 2-hydroxy-6-oxo-
                      | 6-(2-hydroxyphenoxy)-
                      | hexa-2,4-dienoate esterase
                      |
                      |
                      v
          Catechol    +    2-Hydroxymuconate
             |                     |
             |                     |
             |                     |
             |                     |
             |                     |
             |                     |
             v                     v
           to the             Intermediary
        Nitrobenzene           Metabolism
          Pathway                (KEGG)